ras signaling pathway
Signed pathway graph from BioCarta. Organism: Homo sapiens.
Genes (16): AKT1, BAD, BCL2L1, CASP9, CDC42, CHUK, FOXO4, HRAS, PDPK1, PLD1, RAC1, RAF1, RALA, RALBP1, RALGDS, RHOA

- HRAS activates or gives rise to (+) RAF1; PI3K; RALGDS
- RALGDS activates or gives rise to (+) RALA
- RALA activates or gives rise to (+) PLD1; RALBP1
- RALBP1 activates or gives rise to (+) RAC1; CDC42
- PI3K activates or gives rise to (+) PIP3
- Lecithin activates or gives rise to (+) phosphatidate
- PIP2 activates or gives rise to (+) PIP3
- PIP3 activates or gives rise to (+) Rac GEFs; PDPK1
- PDPK1 activates or gives rise to (+) AKT1
- AKT1 activates or gives rise to (+) CASP9; MLLT7; BAD; CHUK
- BAD activates or gives rise to (+) BCL2L1
- BCL2L1 promotes (+) cell growth and/or maintenance (process)
- MLLT7 promotes (+) apoptosis (process)
- CASP9 promotes (+) apoptosis (process)
- Rac GEFs activates or gives rise to (+) RAC1
- RHOA activates or gives rise to (+) PLD1
- PLD1 activates or gives rise to (+) phosphatidate